Pathway figure: Regulatory Mechanism of Water Activities on Aflatoxins Biosynthesis and Conidia Development, and Transcription Factor AtfB Is Involved in This Regulation
Paper: The Regulatory Mechanism of Water Activities on Aflatoxins Biosynthesis and Conidia Development, and Transcription Factor AtfB Is Involved in This Regulation. Longxue Ma, et al. Toxins (Basel). 2021 Jun;13(6):431. PMC8235239, F5
Automatic matches of the figure's words to Homo sapiens gene names (unchecked): PRKAR1A, PRKAR1B, PRKAR2A, PRKAR2B, PRKACA, PRKACB, PRKACG, FZD4, NMUR1, LPAR3, LGR6, MRGPRX3, MRGPRX4, GPR151, OXER1, GPRC6A, MRGPRX1, VN1R17P, GPR166P, GRM1, GRM2, GRM3, GRM4, GRM5, GRM6, GRM7, GRM8, CASR, GABBR1, GABBR2, GPR156, GPR158, GPR179, GPRC5A, GPRC5B, GPRC5C, GPRC5D, MAPK9, MAPK1, MAPK3, MAPK11, MAPK12, MAPK13, MAPK14, MAPK8, MAPK10

Caption: Hypothetical regulatory mechanism of aw on AF biosynthesis and conidia development. The confirmed regulatory pathway and deduced regulatory pathway were presented as solid lines and dashed lines, respectively. TFs stands for transcription factors.
